Ortholog: proto-oncogene protein c-fos
KEGG ortholog K04379
Symbol: FOS

Pathways:
  Endocrine resistance (map01522)
  MAPK signaling pathway (map04010)
  cAMP signaling pathway (map04024)
  Apoptosis (map04210)
  Osteoclast differentiation (map04380)
  Toll-like receptor signaling pathway (map04620)
  IL-17 signaling pathway (map04657)
  Th1 and Th2 cell differentiation (map04658)
  Th17 cell differentiation (map04659)
  T cell receptor signaling pathway (map04660)
  B cell receptor signaling pathway (map04662)
  TNF signaling pathway (map04668)
  Circadian entrainment (map04713)
  Cholinergic synapse (map04725)
  Dopaminergic synapse (map04728)
  Estrogen signaling pathway (map04915)
  Prolactin signaling pathway (map04917)
  Oxytocin signaling pathway (map04921)
  Relaxin signaling pathway (map04926)
  Parathyroid hormone synthesis, secretion and action (map04928)
  Non-alcoholic fatty liver disease (map04932)
  Growth hormone synthesis, secretion and action (map04935)
  Amphetamine addiction (map05031)
  Pathogenic Escherichia coli infection (map05130)
  Salmonella infection (map05132)
  Pertussis (map05133)
  Yersinia infection (map05135)
  Leishmaniasis (map05140)
  Chagas disease (map05142)
  Hepatitis B (map05161)
  Measles (map05162)
  Human T-cell leukemia virus 1 infection (map05166)
  Kaposi sarcoma-associated herpesvirus infection (map05167)
  Human immunodeficiency virus 1 infection (map05170)
  Coronavirus disease - COVID-19 (map05171)
  Pathways in cancer (map05200)
  Chemical carcinogenesis - receptor activation (map05207)
  Chemical carcinogenesis - reactive oxygen species (map05208)
  Colorectal cancer (map05210)
  Breast cancer (map05224)
  Choline metabolism in cancer (map05231)
  PD-L1 expression and PD-1 checkpoint pathway in cancer (map05235)
  Rheumatoid arthritis (map05323)
  Lipid and atherosclerosis (map05417)
  Fluid shear stress and atherosclerosis (map05418)

Functional classification:
  KEGG Orthology (KO) > Brite Hierarchies > Protein families: genetic information processing > Transcription factors
  KEGG Orthology (KO) > Brite Hierarchies > Protein families: genetic information processing > Membrane trafficking
  Transcription factors > Eukaryotic type > Basic leucine zipper (bZIP) > AP-1(-like) components, Fos
  Membrane trafficking > Autophagy > Chaperone mediated autophagy (CMA) > Selective cargos

Genes in model organisms:
  Homo sapiens (human): FOS
  Mus musculus (house mouse): Fos
  Rattus norvegicus (rat): Fos
  Danio rerio (zebrafish): fosab, si:ch211-153j24.3, fosaa

References:
  Vesely PW et al. Translational regulation mechanisms of AP-1 proteins. Mutat Res 682:7-12 (2009) doi:10.1016/j.mrrev.2009.01.001
  van Straaten F et al. Complete nucleotide sequence of a human c-onc gene: deduced amino acid sequence of the human c-fos protein. Proc Natl Acad Sci U S A 80:3183-7 (1983) PMID:6574479
  Portal MM et al. N-Terminal c-Fos tyrosine phosphorylation regulates c-Fos/ER association and c-Fos-dependent phospholipid synthesis activation. Oncogene 26:3551-8 (2007) doi:10.1038/sj.onc.1210137
